Synechococcus elongatus PCC 7942: enzymatic reactions outside pathways, EC 1

Source: SynelCyc

Reactions:
- H+ + GDP-4-dehydro-6-L-deoxygalactose + NADPH <=> GDP-L-fucose + NADP+ (EC 1; FCLREDUCT-RXN)
   enzyme: GDP-fucose synthetase NAD dependent epimerase/dehydratase, encoded by wcaG (SYNPCC7942_1700)
